Defective Inhibition of DNA Recombination at Telomere

Organism: Homo sapiens
Source: Reactome R-HSA-9670621

Part of: Alternative Lengthening of Telomeres (ALT)
Sub-pathways:
- Defective Inhibition of DNA Recombination at Telomere Due to DAXX Mutations
- Defective Inhibition of DNA Recombination at Telomere Due to ATRX Mutations

ATRX (Alpha thalassemia mental retardation X-lined) and DAXX (Death domain-associated protein 6) chromatin remodeling factors form a complex that binds to subtelomeric regions and plays a role in inhibition of DNA recombination at telomere ends, probably by mediating loading of H3F3A histone at telomere ends and by repressing transcription of TERRA (Telomeric repeat containing RNA), a long noncoding telomeric repeats-containing RNA. Tumors positive for alternative lengthening of telomeres (ALT) markers often harbor loss-of-function mutations in ATRX, and more rarely in DAXX or missense mutations in H3F3A, implying that the impairment of function of one of these three proteins may contribute to initiation of the ALT process. Additionally, mutations in IDH, the tumor suppressor TP53 and SMARCAL1 are also observed in the context of ALT in certain types of human cancers, particularly sarcomas and tumors of the central nervous system (Jiao et al. 2012, Nicolle et al. 2019). For review, please refer to Gocha et al. 2013, Pickett and Reddel 2015, Amorim et al. 2016).
Evidence (PubMed): 27657132, 22869205, 26581522, 31604924, 23219603

Genes (sub-pathways included) (2): ATRX, DAXX